L-histidine degradation into L-glutamate in Burkholderia pseudomallei (strain 1710b)

Class: Amino-acid degradation

Sub-pathway: N-formimidoyl-L-glutamate from L-histidine
Step 3 of 3: Imidazolonepropionase, gene hutI (BURPS1710b_2792), UniProt Q3JQH7, EC 3.5.2.7
  4-imidazolone-5-propanoate + H2O = N-formimidoyl-L-glutamate [RHEA:23660]
  Cofactors: Zn(2+), Fe(3+)
  Location: Cytoplasm
  Evidence for the pathway: by sequence model
